MNXR206408: reaction in the MetaNetX namespace

Reaction: 2-Methyl-4-amino-5-hydroxymethylpyrimidine diphosphate + ADP = 4-Amino-2-methyl-5-phosphomethylpyrimidine + ATP
Mass and charge balanced.

The same reaction in each source database:
- VMH PMPK: ATP + 4-Amino-2-methyl-5-phosphomethylpyrimidine => ADP + 2-Methyl-4-amino-5-hydroxymethylpyrimidine diphosphate
